Protein lipoylation via endogenous pathway in Prochlorococcus marinus (strain MIT 9301)

Class: Protein modification

Sub-pathway: protein N(6)-(lipoyl)lysine from octanoyl-[acyl-carrier-protein]
Step 1 of 2: Octanoyltransferase, gene lipB (P9301_04211), UniProt A3PBB9, EC 2.3.1.181
  octanoyl-[ACP] + L-lysyl-[protein] = N(6)-octanoyl-L-lysyl-[protein] + holo-[ACP] + H(+) [RHEA:17665]
  Location: Cytoplasm
  Evidence for the pathway: by sequence model
